arginine--tRNA ligase
Rhea reaction RHEA:20301 (part 2 of 3)

Enzyme classification: EC 6.1.1.19, arginine--tRNA ligase
Equation: tRNA(Arg) + L-arginine + ATP = L-arginyl-tRNA(Arg) + AMP + diphosphate
Left side:
- tRNA(Arg): GENERIC:9658; reactive part AMP 3'-end residue (CHEBI:78442)
- L-arginine [L-argininium(1+)]: CHEBI:32682; formula C6H15N4O2, charge 1; SMILES NC(=[NH2+])NCCC[C@H]([NH3+])C(=O)[O-]
- ATP [ATP(4−)]: CHEBI:30616; formula C10H12N5O13P3, charge -4; SMILES Nc1ncnc2c1ncn2[C@@H]1O[C@H](COP(=O)([O-])OP(=O)([O-])OP(=O)([O-])[O-])[C@@H](O)[C@H]1O
Right side:
- L-arginyl-tRNA(Arg): GENERIC:9673; reactive part 3'-(L-arginyl)adenylyl group (CHEBI:78513)
- AMP [adenosine 5'-monophosphate(2−)]: CHEBI:456215; formula C10H12N5O7P, charge -2; SMILES Nc1ncnc2c1ncn2[C@@H]1O[C@H](COP(=O)([O-])[O-])[C@@H](O)[C@H]1O
- diphosphate [diphosphate(3−)]: CHEBI:33019; formula HO7P2, charge -3; SMILES O=P([O-])([O-])OP(=O)([O-])O
Reaction SMILES (left to right): *P(=O)([O-])OC[C@H]1O[C@@H](N2C=NC3=C(N)N=CN=C32)[C@H](O)[C@@H]1O.NC(=[NH2+])NCCC[C@H]([NH3+])C(=O)[O-].NC1=NC=NC2=C1N=CN2[C@@H]1O[C@H](COP(=O)([O-])OP(=O)([O-])OP(=O)([O-])[O-])[C@@H](O)[C@H]1O>>*P(=O)([O-])OC[C@H]1O[C@@H](N2C=NC3=C2N=CN=C3N)[C@H](O)[C@@H]1OC(=O)[C@@H]([NH3+])CCCNC(N)=[NH2+].NC1=NC=NC2=C1N=CN2[C@@H]1O[C@H](COP(=O)([O-])[O-])[C@@H](O)[C@H]1O.O=P([O-])([O-])OP(=O)([O-])O
Status: approved, chemically balanced.
Gene Ontology function: GO:0004814 arginine-tRNA ligase activity
Cross-references: EcoCyc ARGININE--TRNA-LIGASE-RXN; MetaCyc ARGININE--TRNA-LIGASE-RXN; KEGG R03646

- Escherichia coli O17:K52:H18 (strain UMN026 / ExPEC): argS, Arginine--tRNA ligase (B7NBM7; by sequence model)
- Escherichia coli O1:K1 / APEC: argS, Arginine--tRNA ligase (A1AC37; by sequence model)
- Escherichia coli O45:K1 (strain S88 / ExPEC): argS, Arginine--tRNA ligase (B7MBT5; by sequence model)
- Escherichia coli O6:H1 (strain CFT073 / ATCC 700928 / UPEC): argS, Arginine--tRNA ligase (Q8FGQ0; by sequence model)
- Escherichia coli O6:K15:H31 (strain 536 / UPEC): argS, Arginine--tRNA ligase (Q0TGV6; by sequence model)
- Escherichia coli O7:K1 (strain IAI39 / ExPEC): argS, Arginine--tRNA ligase (B7NS42; by sequence model)
- Escherichia coli O8 (strain IAI1): argS, Arginine--tRNA ligase (B7M2G7; by sequence model)
- Escherichia coli O81 (strain ED1a): argS, Arginine--tRNA ligase (B7MW70; by sequence model)
- Escherichia coli O9:H4 (strain HS): argS, Arginine--tRNA ligase (A8A178; by sequence model)
- Escherichia fergusonii (strain ATCC 35469 / DSM 13698 / CCUG 18766 / IAM 14443 / JCM 21226 / LMG 7866 / NBRC 102419 / NCTC 12128 / CDC 0568-73): argS, Arginine--tRNA ligase (B7LPH0; by sequence model)
- Exiguobacterium artemiae (strain DSM 17290 / CCUG 55495 / CIP 109462 / JCM 13490 / 255-15) (Exiguobacterium sibiricum): argS, Arginine--tRNA ligase (B1YFI1; by sequence model)
- Exiguobacterium sp. (strain ATCC BAA-1283 / AT1b): argS, Arginine--tRNA ligase (C4L0Z5; by sequence model)
- Flavobacterium johnsoniae (strain ATCC 17061 / DSM 2064 / JCM 8514 / BCRC 14874 / CCUG 350202 / NBRC 14942 / NCIMB 11054 / UW101) (Cytophaga johnsonae): argS, Arginine--tRNA ligase (A5FND6; by sequence model)
- Flavobacterium psychrophilum (strain ATCC 49511 / DSM 21280 / CIP 103535 / JIP02/86): argS, Arginine--tRNA ligase (A6GZP8; by sequence model)
- Francisella tularensis subsp. holarctica (strain FTNF002-00 / FTA): argS, Arginine--tRNA ligase (A7NDV6; by sequence model)
- Francisella tularensis subsp. holarctica (strain LVS): argS, Arginine--tRNA ligase (Q2A215; by sequence model)
- Francisella tularensis subsp. holarctica (strain OSU18): argS, Arginine--tRNA ligase (Q0BKP4; by sequence model)
- Francisella tularensis subsp. mediasiatica (strain FSC147): argS, Arginine--tRNA ligase (B2SDQ4; by sequence model)
- Francisella tularensis subsp. novicida (strain ATCC 15482 / CCUG 33449 / U112): argS, Arginine--tRNA ligase (A0Q5D7; by sequence model)
- Francisella tularensis subsp. tularensis (strain FSC 198): argS, Arginine--tRNA ligase (Q14IZ0; by sequence model)
- Francisella tularensis subsp. tularensis (strain SCHU S4 / Schu 4): argS, Arginine--tRNA ligase (Q5NHI8; by sequence model)
- Francisella tularensis subsp. tularensis (strain WY96-3418): argS, Arginine--tRNA ligase (A4IZF4; by sequence model)
- Frankia alni (strain DSM 45986 / CECT 9034 / ACN14a): argS, Arginine--tRNA ligase (Q0RD93; by sequence model)
- Frankia casuarinae (strain DSM 45818 / CECT 9043 / HFP020203 / CcI3): argS, Arginine--tRNA ligase (Q2J9H6; by sequence model)
- Fusobacterium nucleatum subsp. nucleatum (strain ATCC 25586 / DSM 15643 / BCRC 10681 / CIP 101130 / JCM 8532 / KCTC 2640 / LMG 13131 / VPI 4355): argS, Arginine--tRNA ligase (Q8RG14; by sequence model)
- Gallus gallus (Chicken): RARS1, Arginine--tRNA ligase, cytoplasmic (Q5ZM11; by similarity)
- Geobacillus kaustophilus (strain HTA426): argS, Arginine--tRNA ligase (Q5KUF0; by sequence model)
- Geobacillus sp. (strain WCH70): argS, Arginine--tRNA ligase (C5D9R0; by sequence model)
- Geobacillus thermodenitrificans (strain NG80-2): argS, Arginine--tRNA ligase (A4ITM9; by sequence model)
- Geobacter metallireducens (strain ATCC 53774 / DSM 7210 / GS-15): argS, Arginine--tRNA ligase (Q39VQ6; by sequence model)
- Geobacter sp. (strain M21): argS, Arginine--tRNA ligase (C6E805; by sequence model)
- Geobacter sulfurreducens (strain ATCC 51573 / DSM 12127 / PCA): argS, Arginine--tRNA ligase (Q74C63; by sequence model)
- Geotalea daltonii (strain DSM 22248 / JCM 15807 / FRC-32) (Geobacter daltonii): argS, Arginine--tRNA ligase (B9M2S2; by sequence model)
- Geotalea uraniireducens (strain Rf4) (Geobacter uraniireducens): argS, Arginine--tRNA ligase (A5G3W5; by sequence model)
- Gillisella ampelina (strain ATCC BAA-846 / DSM 112012 / S4) (Agrobacterium vitis): argS, Arginine--tRNA ligase (B9JXE6; by sequence model)
- Gloeobacter violaceus (strain ATCC 29082 / PCC 7421): argS, Arginine--tRNA ligase (Q7NDF6; by sequence model)
- Gloeothece citriformis (strain PCC 7424) (Cyanothece sp. (strain PCC 7424)): argS, Arginine--tRNA ligase (B7KCT7; by sequence model)
- Gluconobacter oxydans (strain 621H) (Gluconobacter suboxydans): argS, Arginine--tRNA ligase (Q5FQ54; by sequence model)
- Haemophilus ducreyi (strain 35000HP / ATCC 700724): argS, Arginine--tRNA ligase (Q7VP38; by sequence model)
- Haemophilus influenzae (strain 86-028NP): argS, Arginine--tRNA ligase (Q4QL12; by sequence model)
- Haemophilus influenzae (strain ATCC 51907 / DSM 11121 / KW20 / Rd): argS, Arginine--tRNA ligase (P43832)
- Haemophilus influenzae (strain PittEE): argS, Arginine--tRNA ligase (A5UCH1; by sequence model)
- Haemophilus influenzae (strain PittGG): argS, Arginine--tRNA ligase (A5UJ40; by sequence model)
- Hahella chejuensis (strain KCTC 2396): argS, Arginine--tRNA ligase (Q2SMY0; by sequence model)
- Halalkalibacterium halodurans (strain ATCC BAA-125 / DSM 18197 / FERM 7344 / JCM 9153 / C-125) (Bacillus halodurans): argS1, Arginine--tRNA ligase 1 (Q9K6C1); argS2, Arginine--tRNA ligase 2 (Q9KEL8)
- Haloarcula marismortui (strain ATCC 43049 / DSM 3752 / JCM 8966 / VKM B-1809) (Halobacterium marismortui): argS, Arginine--tRNA ligase (Q5UXX8; by sequence model)
- Halobacterium salinarum (strain ATCC 700922 / JCM 11081 / NRC-1) (Halobacterium halobium): argS, Arginine--tRNA ligase (Q9HHN2; by sequence model)
- Haloquadratum walsbyi (strain DSM 16790 / HBSQ001): argS, Arginine--tRNA ligase (Q18FC1; by sequence model)
- Halorhodospira halophila (strain DSM 244 / SL1) (Ectothiorhodospira halophila (strain DSM 244 / SL1)): argS, Arginine--tRNA ligase (A1WZR7; by sequence model)
- Halorubrum lacusprofundi (strain ATCC 49239 / DSM 5036 / JCM 8891 / ACAM 34): argS, Arginine--tRNA ligase (B9LRF1; by sequence model)
- Halothermothrix orenii (strain H 168 / OCM 544 / DSM 9562): argS, Arginine--tRNA ligase (B8CWA9; by sequence model)
- Hamiltonella defensa subsp. Acyrthosiphon pisum (strain 5AT): argS, Arginine--tRNA ligase (C4K487; by sequence model)
- Helicobacter acinonychis (strain Sheeba): argS, Arginine--tRNA ligase (Q17X54; by sequence model)
- Helicobacter hepaticus (strain ATCC 51449 / 3B1): argS, Arginine--tRNA ligase (Q7VI99; by sequence model)
- Helicobacter pylori (strain ATCC 700392 / 26695) (Campylobacter pylori): argS, Arginine--tRNA ligase (P56128)
- Helicobacter pylori (strain DSM 105292 / G27): argS, Arginine--tRNA ligase (B5ZA86; by sequence model)
- Helicobacter pylori (strain HPAG1): argS, Arginine--tRNA ligase (Q1CUI3; by sequence model)
- Helicobacter pylori (strain J99 / ATCC 700824) (Campylobacter pylori J99): argS, Arginine--tRNA ligase (Q9ZMB9)
- Helicobacter pylori (strain P12): argS, Arginine--tRNA ligase (B6JKP5; by sequence model)
- Helicobacter pylori (strain Shi470): argS, Arginine--tRNA ligase (B2USE8; by sequence model)
- Heliobacterium modesticaldum (strain ATCC 51547 / Ice1): argS, Arginine--tRNA ligase (B0TI89; by sequence model)
- Herminiimonas arsenicoxydans: argS, Arginine--tRNA ligase (A4G1E2; by sequence model)
- Histophilus somni (strain 129Pt) (Haemophilus somnus): argS, Arginine--tRNA ligase (Q0I3B0; by sequence model)
- Histophilus somni (strain 2336) (Haemophilus somnus): argS, Arginine--tRNA ligase (B0UUF1; by sequence model)
- Hydrogenovibrio crunogenus (strain DSM 25203 / XCL-2) (Thiomicrospira crunogena): argS, Arginine--tRNA ligase (Q31J79; by sequence model)
- Hyphomonas neptunium (strain ATCC 15444): argS, Arginine--tRNA ligase (Q0BYP8; by sequence model)
- Idiomarina loihiensis (strain ATCC BAA-735 / DSM 15497 / L2-TR): argS, Arginine--tRNA ligase (Q5QV46; by sequence model)
- Ignicoccus hospitalis (strain KIN4/I / DSM 18386 / JCM 14125): argS, Arginine--tRNA ligase (A8AB06; by sequence model)
- Jannaschia sp. (strain CCS1): argS, Arginine--tRNA ligase (Q28S88; by sequence model)
- Janthinobacterium sp. (strain Marseille) (Minibacterium massiliensis): argS, Arginine--tRNA ligase (A6SU56; by sequence model)
- Kineococcus radiotolerans (strain ATCC BAA-149 / DSM 14245 / SRS30216): argS, Arginine--tRNA ligase (A6W7E9; by sequence model)
- Klebsiella pneumoniae subsp. pneumoniae (strain ATCC 700721 / MGH 78578): argS, Arginine--tRNA ligase (A6TB43; by sequence model)
- Klebsiella variicola (strain 342) (Klebsiella pneumoniae): argS, Arginine--tRNA ligase (B5XPZ2; by sequence model)
- Kocuria rhizophila (strain ATCC 9341 / DSM 348 / NBRC 103217 / DC2201): argS, Arginine--tRNA ligase (B2GLW8; by sequence model)
- Korarchaeum cryptofilum (strain OPF8): argS, Arginine--tRNA ligase (B1L3E4; by sequence model)
- Lactiplantibacillus plantarum (strain ATCC BAA-793 / NCIMB 8826 / WCFS1) (Lactobacillus plantarum): argS, Arginine--tRNA ligase (Q88X53; by sequence model)
- Lactobacillus acidophilus (strain ATCC 700396 / NCK56 / N2 / NCFM): argS, Arginine--tRNA ligase (Q5FIQ9; by sequence model)
- Lactobacillus delbrueckii subsp. bulgaricus (strain ATCC 11842 / DSM 20081 / BCRC 10696 / JCM 1002 / NBRC 13953 / NCIMB 11778 / NCTC 12712 / WDCM 00102 / Lb 14): argS, Arginine--tRNA ligase (Q1GAN1; by sequence model)
- Lactobacillus delbrueckii subsp. bulgaricus (strain ATCC BAA-365 / Lb-18): argS, Arginine--tRNA ligase (Q04B18; by sequence model)
- Lactobacillus johnsonii (strain CNCM I-12250 / La1 / NCC 533): argS, Arginine--tRNA ligase (Q74KR5; by sequence model)
- Lactococcus lactis subsp. cremoris (strain MG1363): argS, Arginine--tRNA ligase (A2RNI8; by sequence model)
- Lactococcus lactis subsp. cremoris (strain SK11): argS, Arginine--tRNA ligase (Q02W95; by sequence model)
- Lactococcus lactis subsp. lactis (strain IL1403) (Streptococcus lactis): argS, Arginine--tRNA ligase (Q9CE12; by sequence model)
- Laribacter hongkongensis (strain HLHK9): argS, Arginine--tRNA ligase (C1D5W4; by sequence model)
- Latilactobacillus sakei subsp. sakei (strain 23K) (Lactobacillus sakei subsp. sakei): argS, Arginine--tRNA ligase (Q38VQ9; by sequence model)
- Lawsonia intracellularis (strain PHE/MN1-00): argS, Arginine--tRNA ligase (Q1MRU1; by sequence model)
- Legionella pneumophila (strain Corby): argS, Arginine--tRNA ligase (A5IDL4; by sequence model)
- Legionella pneumophila (strain Lens): argS, Arginine--tRNA ligase (Q5WV09; by sequence model)
- Legionella pneumophila (strain Paris): argS, Arginine--tRNA ligase (Q5X3M1; by sequence model)
- Legionella pneumophila subsp. pneumophila (strain Philadelphia 1 / ATCC 33152 / DSM 7513): argS, Arginine--tRNA ligase (Q5ZTX7; by sequence model)
- Leifsonia xyli subsp. xyli (strain CTCB07): argS, Arginine--tRNA ligase (Q6AG81; by sequence model)
- Leptospira biflexa serovar Patoc (strain Patoc 1 / ATCC 23582 / Paris): argS, Arginine--tRNA ligase (B0SSV1; by sequence model)
- Leptospira biflexa serovar Patoc (strain Patoc 1 / Ames): argS, Arginine--tRNA ligase (B0SB29; by sequence model)
- Leptospira borgpetersenii serovar Hardjo-bovis (strain JB197): argS, Arginine--tRNA ligase (Q04TG2; by sequence model)
- Leptospira borgpetersenii serovar Hardjo-bovis (strain L550): argS, Arginine--tRNA ligase (Q052J1; by sequence model)
- Leptospira interrogans serogroup Icterohaemorrhagiae serovar Lai (strain 56601): argS, Arginine--tRNA ligase (Q8F5J3; by sequence model)
- Leptospira interrogans serogroup Icterohaemorrhagiae serovar copenhageni (strain Fiocruz L1-130): argS, Arginine--tRNA ligase (Q72QL1; by sequence model)
- Leptothrix cholodnii (strain ATCC 51168 / LMG 8142 / SP-6) (Leptothrix discophora (strain SP-6)): argS, Arginine--tRNA ligase (B1XYP5; by sequence model)
- Leuconostoc citreum (strain KM20): argS, Arginine--tRNA ligase (B1MZ82; by sequence model)
- Leuconostoc mesenteroides subsp. mesenteroides (strain ATCC 8293 / DSM 20343 / BCRC 11652 / CCM 1803 / JCM 6124 / NCDO 523 / NBRC 100496 / NCIMB 8023 / NCTC 12954 / NRRL B-1118 / 37Y): argS, Arginine--tRNA ligase (Q03WV9; by sequence model)
- Levilactobacillus brevis (strain ATCC 367 / BCRC 12310 / CIP 105137 / JCM 1170 / LMG 11437 / NCIMB 947 / NCTC 947) (Lactobacillus brevis): argS, Arginine--tRNA ligase (Q03QD4; by sequence model)
- Ligilactobacillus salivarius (strain UCC118) (Lactobacillus salivarius): argS, Arginine--tRNA ligase (Q1WU48; by sequence model)
- Limosilactobacillus fermentum (strain NBRC 3956 / LMG 18251) (Lactobacillus fermentum): argS, Arginine--tRNA ligase (B2GDD7; by sequence model)
- Limosilactobacillus reuteri (strain DSM 20016) (Lactobacillus reuteri): argS, Arginine--tRNA ligase (A5VL03; by sequence model)
- Limosilactobacillus reuteri subsp. reuteri (strain JCM 1112) (Lactobacillus reuteri): argS, Arginine--tRNA ligase (B2G8D8; by sequence model)
- Listeria innocua serovar 6a (strain ATCC BAA-680 / CLIP 11262): argS, Arginine--tRNA ligase (Q927T2; by sequence model)
- Listeria monocytogenes serotype 4a (strain HCC23): argS, Arginine--tRNA ligase (B8DBE8; by sequence model)
- Listeria monocytogenes serotype 4b (strain CLIP80459): argS, Arginine--tRNA ligase (C1KYX7; by sequence model)
- Listeria monocytogenes serotype 4b (strain F2365): argS, Arginine--tRNA ligase (Q71WL8; by sequence model)
- Listeria monocytogenes serovar 1/2a (strain ATCC BAA-679 / EGD-e): argS, Arginine--tRNA ligase (Q8Y493; by sequence model)
- Listeria welshimeri serovar 6b (strain ATCC 35897 / DSM 20650 / CCUG 15529 / CIP 8149 / NCTC 11857 / SLCC 5334 / V8): argS, Arginine--tRNA ligase (A0ALP7; by sequence model)
- Magnetococcus marinus (strain ATCC BAA-1437 / JCM 17883 / MC-1): argS, Arginine--tRNA ligase (A0L5I2; by sequence model)
- Malacoplasma penetrans (strain HF-2) (Mycoplasma penetrans): argS, Arginine--tRNA ligase (Q8EVF2; by sequence model)
- Mannheimia succiniciproducens (strain KCTC 0769BP / MBEL55E): argS, Arginine--tRNA ligase (Q65SX3; by sequence model)
- Maricaulis maris (strain MCS10) (Caulobacter maris): argS, Arginine--tRNA ligase (Q0AMI8; by sequence model)
- Maridesulfovibrio salexigens (strain ATCC 14822 / DSM 2638 / NCIMB 8403 / VKM B-1763) (Desulfovibrio salexigens): argS, Arginine--tRNA ligase (C6BU27; by sequence model)
- Marinobacter nauticus (strain ATCC 700491 / DSM 11845 / VT8) (Marinobacter aquaeolei): argS, Arginine--tRNA ligase (A1TYU8; by sequence model)
- Marinomonas sp. (strain MWYL1): argS, Arginine--tRNA ligase (A6W2V1; by sequence model)
- Mesomycoplasma hyopneumoniae (strain 232) (Mycoplasma hyopneumoniae): argS, Arginine--tRNA ligase (Q602D8; by sequence model)
- Mesomycoplasma hyopneumoniae (strain 7448) (Mycoplasma hyopneumoniae): argS, Arginine--tRNA ligase (Q4A900; by sequence model)
- Mesomycoplasma hyopneumoniae (strain J / ATCC 25934 / NCTC 10110) (Mycoplasma hyopneumoniae): argS, Arginine--tRNA ligase (Q4AAT7; by sequence model)
- Mesoplasma florum (strain ATCC 33453 / NBRC 100688 / NCTC 11704 / L1) (Acholeplasma florum): argS, Arginine--tRNA ligase (Q6F0R1; by sequence model)
- Mesorhizobium japonicum (strain LMG 29417 / CECT 9101 / MAFF 303099) (Mesorhizobium loti (strain MAFF 303099)): argS, Arginine--tRNA ligase (Q98LC0; by sequence model)
- Metamycoplasma arthritidis (strain 158L3-1) (Mycoplasma arthritidis): argS, Arginine--tRNA ligase (B3PM19; by sequence model)
- Methanobrevibacter smithii (strain ATCC 35061 / DSM 861 / OCM 144 / PS): argS, Arginine--tRNA ligase (A5UMK8; by sequence model)
- Methanocaldococcus jannaschii (strain ATCC 43067 / DSM 2661 / JAL-1 / JCM 10045 / NBRC 100440) (Methanococcus jannaschii): argS, Arginine--tRNA ligase (Q57689)
- Methanocella arvoryzae (strain DSM 22066 / NBRC 105507 / MRE50): argS, Arginine--tRNA ligase (Q0W6L7; by sequence model)
- Methanococcoides burtonii (strain DSM 6242 / NBRC 107633 / OCM 468 / ACE-M): argS, Arginine--tRNA ligase (Q12V97; by sequence model)
- Methanococcus aeolicus (strain ATCC BAA-1280 / DSM 17508 / OCM 812 / Nankai-3): argS, Arginine--tRNA ligase (A6UW07; by sequence model)
- Methanococcus maripaludis (strain C5 / ATCC BAA-1333): argS, Arginine--tRNA ligase (A4FXF3; by sequence model)
- Methanococcus maripaludis (strain C6 / ATCC BAA-1332): argS, Arginine--tRNA ligase (A9AAS2; by sequence model)
- Methanococcus maripaludis (strain C7 / ATCC BAA-1331): argS, Arginine--tRNA ligase (A6VFW2; by sequence model)
- Methanococcus maripaludis (strain DSM 14266 / JCM 13030 / NBRC 101832 / S2 / LL): argS, Arginine--tRNA ligase (Q6LYG5; by sequence model)
- Methanococcus vannielii (strain ATCC 35089 / DSM 1224 / JCM 13029 / OCM 148 / SB): argS, Arginine--tRNA ligase (A6UP37; by sequence model)
- Methanocorpusculum labreanum (strain ATCC 43576 / DSM 4855 / Z): argS, Arginine--tRNA ligase (A2STL6; by sequence model)
- Methanopyrus kandleri (strain AV19 / DSM 6324 / JCM 9639 / NBRC 100938): argS, Arginine--tRNA ligase (Q8TXB6; by sequence model)
- Methanoregula boonei (strain DSM 21154 / JCM 14090 / 6A8): argS, Arginine--tRNA ligase (A7I4Y2; by sequence model)
- Methanosarcina acetivorans (strain ATCC 35395 / DSM 2834 / JCM 12185 / C2A): argS, Arginine--tRNA ligase (Q8TUM3; by sequence model)
- Methanosarcina barkeri (strain Fusaro / DSM 804): argS, Arginine--tRNA ligase (Q46DR6; by sequence model)
- Methanosarcina mazei (strain ATCC BAA-159 / DSM 3647 / Goe1 / Go1 / JCM 11833 / OCM 88) (Methanosarcina frisia): argS, Arginine--tRNA ligase (Q8PX74; by sequence model)
- Methanosphaera stadtmanae (strain ATCC 43021 / DSM 3091 / JCM 11832 / MCB-3): argS, Arginine--tRNA ligase (Q2NE12; by sequence model)
- Methanosphaerula palustris (strain ATCC BAA-1556 / DSM 19958 / E1-9c): argS, Arginine--tRNA ligase (B8GJL7; by sequence model)
- Methanospirillum hungatei JF-1 (strain ATCC 27890 / DSM 864 / NBRC 100397 / JF-1): argS, Arginine--tRNA ligase (Q2FS66; by sequence model)
- Methanothermobacter thermautotrophicus (strain ATCC 29096 / DSM 1053 / JCM 10044 / NBRC 100330 / Delta H) (Methanobacterium thermoautotrophicum): argS, Arginine--tRNA ligase (O27496)
- Methanothrix thermoacetophila (strain DSM 6194 / JCM 14653 / NBRC 101360 / PT) (Methanosaeta thermophila): argS, Arginine--tRNA ligase (A0B5P0; by sequence model)
- Methylibium petroleiphilum (strain ATCC BAA-1232 / LMG 22953 / PM1): argS, Arginine--tRNA ligase (A2SC26; by sequence model)
- Methylobacterium nodulans (strain LMG 21967 / CNCM I-2342 / ORS 2060): argS, Arginine--tRNA ligase (B8I9T2; by sequence model)
- Methylobacterium radiotolerans (strain ATCC 27329 / DSM 1819 / JCM 2831 / NBRC 15690 / NCIMB 10815 / 0-1): argS, Arginine--tRNA ligase (B1M335; by sequence model)
- Methylobacterium sp. (strain 4-46): argS, Arginine--tRNA ligase (B0UI81; by sequence model)
- Methylococcus capsulatus (strain ATCC 33009 / NCIMB 11132 / Bath): argS, Arginine--tRNA ligase (Q602H4; by sequence model)
- Methylorubrum extorquens (strain CM4 / NCIMB 13688) (Methylobacterium extorquens): argS, Arginine--tRNA ligase (B7KWG7; by sequence model)
- Methylorubrum extorquens (strain PA1) (Methylobacterium extorquens): argS, Arginine--tRNA ligase (A9W7L3; by sequence model)
- Micrococcus luteus (strain ATCC 4698 / DSM 20030 / JCM 1464 / CCM 169 / CCUG 5858 / IAM 1056 / NBRC 3333 / NCIMB 9278 / NCTC 2665 / VKM Ac-2230) (Micrococcus lysodeikticus): argS, Arginine--tRNA ligase (C5CA60; by sequence model)
- Microcystis aeruginosa (strain NIES-843 / IAM M-2473): argS, Arginine--tRNA ligase (B0JLI8; by sequence model)
- Moorella thermoacetica (strain ATCC 39073 / JCM 9320): argS, Arginine--tRNA ligase (Q2RFU7; by sequence model)
- Mycobacterium bovis (strain ATCC BAA-935 / AF2122/97): argS, Arginine--tRNA ligase (P67570)
- Mycobacterium bovis (strain BCG / Pasteur 1173P2): argS, Arginine--tRNA ligase (A1KI80; by sequence model)
- Mycobacterium bovis (strain BCG / Tokyo 172 / ATCC 35737 / TMC 1019): argS, Arginine--tRNA ligase (C1AMT6; by sequence model)
- Mycobacterium leprae (strain Br4923): argS, Arginine--tRNA ligase (B8ZR24; by sequence model)
- Mycobacterium leprae (strain TN): argS, Arginine--tRNA ligase (P45840)
- Mycobacterium marinum (strain ATCC BAA-535 / M): argS, Arginine--tRNA ligase (B2HR81; by sequence model)
- Mycobacterium sp. (strain JLS): argS, Arginine--tRNA ligase (A3Q3D3; by sequence model)
- Mycobacterium sp. (strain KMS): argS, Arginine--tRNA ligase (A1UK06; by sequence model)
- Mycobacterium sp. (strain MCS): argS, Arginine--tRNA ligase (Q1B531; by sequence model)
- Mycobacterium tuberculosis (strain ATCC 25177 / H37Ra): argS, Arginine--tRNA ligase (A5U1Z1; by sequence model)
- Mycobacterium tuberculosis (strain ATCC 25618 / H37Rv): argS, Arginine--tRNA ligase (P9WFW5)
- Mycobacterium tuberculosis (strain CDC 1551 / Oshkosh): argS, Arginine--tRNA ligase (P9WFW4)
- Mycobacterium ulcerans (strain Agy99): argS, Arginine--tRNA ligase (A0PUL8; by sequence model)
- Mycobacteroides abscessus (strain ATCC 19977 / DSM 44196 / CCUG 20993 / CIP 104536 / JCM 13569 / NCTC 13031 / TMC 1543 / L948) (Mycobacterium abscessus): argS, Arginine--tRNA ligase (B1MLU2; by sequence model)
- Mycolicibacterium gilvum (strain PYR-GCK) (Mycobacterium gilvum (strain PYR-GCK)): argS, Arginine--tRNA ligase (A4T8M4; by sequence model)
- Mycolicibacterium paratuberculosis (strain ATCC BAA-968 / K-10) (Mycobacterium paratuberculosis): argS, Arginine--tRNA ligase (Q73X40; by sequence model)
- Mycolicibacterium smegmatis (strain ATCC 700084 / mc(2)155) (Mycobacterium smegmatis): argS, Arginine--tRNA ligase (Q9X5M0)
- Mycolicibacterium vanbaalenii (strain DSM 7251 / JCM 13017 / BCRC 16820 / KCTC 9966 / NRRL B-24157 / PYR-1) (Mycobacterium vanbaalenii): argS, Arginine--tRNA ligase (A1TD77; by sequence model)
- Mycoplasma capricolum subsp. capricolum (strain California kid / ATCC 27343 / NCTC 10154): argS, Arginine--tRNA ligase (Q2SSA3; by sequence model)
- Mycoplasma mobile (strain ATCC 43663 / 163K / NCTC 11711) (Mesomycoplasma mobile): argS, Arginine--tRNA ligase (Q6KIG6; by sequence model)
- Mycoplasma mycoides subsp. mycoides SC (strain CCUG 32753 / NCTC 10114 / PG1): argS, Arginine--tRNA ligase (Q6MT14; by sequence model)
- Mycoplasmoides gallisepticum (strain R(low / passage 15 / clone 2)) (Mycoplasma gallisepticum): argS, Arginine--tRNA ligase (Q7NC67; by sequence model)
- Mycoplasmoides genitalium (strain ATCC 33530 / DSM 19775 / NCTC 10195 / G37) (Mycoplasma genitalium): argS, Arginine--tRNA ligase (P47618)
- Mycoplasmoides pneumoniae (strain ATCC 29342 / M129 / Subtype 1) (Mycoplasma pneumoniae): argS, Arginine--tRNA ligase (P75222)
- Natronomonas pharaonis (strain ATCC 35678 / DSM 2160 / CIP 103997 / JCM 8858 / NBRC 14720 / NCIMB 2260 / Gabara) (Halobacterium pharaonis): argS, Arginine--tRNA ligase (Q3IUQ6; by sequence model)
- Nautilia profundicola (strain ATCC BAA-1463 / DSM 18972 / AmH): argS, Arginine--tRNA ligase (B9L8B8; by sequence model)
- Neisseria gonorrhoeae (strain ATCC 700825 / FA 1090): argS, Arginine--tRNA ligase (Q5F835; by sequence model)
- Neisseria gonorrhoeae (strain NCCP11945): argS, Arginine--tRNA ligase (B4RL22; by sequence model)
- Neisseria meningitidis serogroup A / serotype 4A (strain DSM 15465 / Z2491): argS, Arginine--tRNA ligase (Q9JTM7; by sequence model)
- Neisseria meningitidis serogroup B (strain ATCC BAA-335 / MC58): argS, Arginine--tRNA ligase (Q9JYM8; by sequence model)
- Neisseria meningitidis serogroup C / serotype 2a (strain ATCC 700532 / DSM 15464 / FAM18): argS, Arginine--tRNA ligase (A1KUU4; by sequence model)
- Nitratidesulfovibrio vulgaris (strain ATCC 29579 / DSM 644 / CCUG 34227 / NCIMB 8303 / VKM B-1760 / Hildenborough) (Desulfovibrio vulgaris): argS, Arginine--tRNA ligase (Q72CN5; by sequence model)
- Nitratidesulfovibrio vulgaris (strain DP4) (Desulfovibrio vulgaris): argS, Arginine--tRNA ligase (A1VEG5; by sequence model)
- Nitratidesulfovibrio vulgaris (strain DSM 19637 / Miyazaki F) (Desulfovibrio vulgaris): argS, Arginine--tRNA ligase (B8DNX4; by sequence model)
- Nitratiruptor sp. (strain SB155-2): argS, Arginine--tRNA ligase (A6Q543; by sequence model)
- Nitrobacter hamburgensis (strain DSM 10229 / NCIMB 13809 / X14): argS, Arginine--tRNA ligase (Q1QMH5; by sequence model)
- Nitrobacter winogradskyi (strain ATCC 25391 / DSM 10237 / CIP 104748 / NCIMB 11846 / Nb-255): argS, Arginine--tRNA ligase (Q3SRM3; by sequence model)
- Nitrosococcus oceani (strain ATCC 19707 / BCRC 17464 / JCM 30415 / NCIMB 11848 / C-107): argS, Arginine--tRNA ligase (Q3JF27; by sequence model)
- Nitrosomonas europaea (strain ATCC 19718 / CIP 103999 / KCTC 2705 / NBRC 14298): argS, Arginine--tRNA ligase (Q82XC1; by sequence model)
- Nitrosomonas eutropha (strain DSM 101675 / C91 / Nm57): argS, Arginine--tRNA ligase (Q0AFN4; by sequence model)
- Nitrosospira multiformis (strain ATCC 25196 / NCIMB 11849 / C 71): argS, Arginine--tRNA ligase (Q2Y676; by sequence model)
- Nocardia farcinica (strain IFM 10152): argS, Arginine--tRNA ligase (Q5Z0Z9; by sequence model)
- Nostoc punctiforme (strain ATCC 29133 / PCC 73102): argS, Arginine--tRNA ligase (B2J6I0; by sequence model)
- Nostoc sp. (strain PCC 7120 / SAG 25.82 / UTEX 2576): argS, Arginine--tRNA ligase (Q8YQU9; by sequence model)
- Novosphingobium aromaticivorans (strain ATCC 700278 / DSM 12444 / CCUG 56034 / CIP 105152 / NBRC 16084 / F199): argS, Arginine--tRNA ligase (Q2G9D9; by sequence model)
- Oceanobacillus iheyensis (strain DSM 14371 / CIP 107618 / JCM 11309 / KCTC 3954 / HTE831): argS, Arginine--tRNA ligase (Q8EM45; by sequence model)
- Oenococcus oeni (strain ATCC BAA-331 / PSU-1): argS, Arginine--tRNA ligase (Q04FF6; by sequence model)
- Oleidesulfovibrio alaskensis (strain ATCC BAA-1058 / DSM 17464 / G20) (Desulfovibrio alaskensis): argS, Arginine--tRNA ligase (Q30Z04; by sequence model)
- Orientia tsutsugamushi (strain Boryong) (Rickettsia tsutsugamushi): argS, Arginine--tRNA ligase (A5CD00; by sequence model)
- Orientia tsutsugamushi (strain Ikeda) (Rickettsia tsutsugamushi): argS, Arginine--tRNA ligase (B3CST6; by sequence model)
- Paenarthrobacter aurescens (strain TC1): argS, Arginine--tRNA ligase (A1R7X2; by sequence model)
- Parabacteroides distasonis (strain ATCC 8503 / DSM 20701 / CIP 104284 / JCM 5825 / NCTC 11152): argS, Arginine--tRNA ligase (A6LHY5; by sequence model)
- Paraburkholderia phymatum (strain DSM 17167 / CIP 108236 / LMG 21445 / STM815) (Burkholderia phymatum): argS, Arginine--tRNA ligase (B2JKJ2; by sequence model)
- Paraburkholderia phytofirmans (strain DSM 17436 / LMG 22146 / PsJN) (Burkholderia phytofirmans): argS, Arginine--tRNA ligase (B2SWV4; by sequence model)
- Paraburkholderia xenovorans (strain LB400): argS, Arginine--tRNA ligase (Q146I4; by sequence model)
- Paracidovorax citrulli (strain AAC00-1) (Acidovorax citrulli): argS, Arginine--tRNA ligase (A1TJ83; by sequence model)
- Paracoccus denitrificans (strain Pd 1222): argS, Arginine--tRNA ligase (A1B373; by sequence model)
- Parafrankia sp. (strain EAN1pec): argS, Arginine--tRNA ligase (A8L3U5; by sequence model)
- Paramagnetospirillum magneticum (strain ATCC 700264 / AMB-1) (Magnetospirillum magneticum): argS, Arginine--tRNA ligase (Q2W492; by sequence model)
- Parasynechococcus marenigrum (strain WH8102): argS, Arginine--tRNA ligase (Q7U3V8; by sequence model)
- Parvibaculum lavamentivorans (strain DS-1 / DSM 13023 / NCIMB 13966): argS, Arginine--tRNA ligase (A7HXJ6; by sequence model)
- Pasteurella multocida (strain Pm70): argS, Arginine--tRNA ligase (P57851)
- Pectobacterium atrosepticum (strain SCRI 1043 / ATCC BAA-672) (Erwinia carotovora subsp. atroseptica): argS, Arginine--tRNA ligase (Q6D474; by sequence model)
- Pectobacterium carotovorum subsp. carotovorum (strain PC1): argS, Arginine--tRNA ligase (C6DFD9; by sequence model)
- Pediococcus pentosaceus (strain ATCC 25745 / CCUG 21536 / LMG 10740 / 183-1w): argS, Arginine--tRNA ligase (Q03GE2; by sequence model)
- Pelagibacter ubique (strain HTCC1062): argS, Arginine--tRNA ligase (Q4FM10; by sequence model)
- Pelodictyon phaeoclathratiforme (strain DSM 5477 / BU-1): argS, Arginine--tRNA ligase (B4SH34; by sequence model)
- Phenylobacterium zucineum (strain HLK1): argS, Arginine--tRNA ligase (B4R8T9; by sequence model)
- Phocaeicola vulgatus (strain ATCC 8482 / DSM 1447 / JCM 5826 / CCUG 4940 / NBRC 14291 / NCTC 11154) (Bacteroides vulgatus): argS, Arginine--tRNA ligase (A6KZA8; by sequence model)
- Photobacterium profundum (strain SS9): argS, Arginine--tRNA ligase (Q6LTA1; by sequence model)
- Photorhabdus laumondii subsp. laumondii (strain DSM 15139 / CIP 105565 / TT01) (Photorhabdus luminescens subsp. laumondii): argS, Arginine--tRNA ligase (Q7N565; by sequence model)
- Picosynechococcus sp. (strain ATCC 27264 / PCC 7002 / PR-6) (Agmenellum quadruplicatum): argS, Arginine--tRNA ligase (B1XPX8; by sequence model)
- Polaromonas naphthalenivorans (strain CJ2): argS, Arginine--tRNA ligase (A1VTL9; by sequence model)
- Polaromonas sp. (strain JS666 / ATCC BAA-500): argS, Arginine--tRNA ligase (Q123B6; by sequence model)
- Polynucleobacter necessarius subsp. necessarius (strain STIR1): argS, Arginine--tRNA ligase (B1XSF4; by sequence model)
- Pongo abelii (Sumatran orangutan) (Pongo pygmaeus abelii): RARS1, Arginine--tRNA ligase, cytoplasmic (Q5RA20; by similarity); RARS2, Probable arginine--tRNA ligase, mitochondrial (Q5REH3; by similarity)
- Porphyromonas gingivalis (strain ATCC 33277 / DSM 20709 / CIP 103683 / JCM 12257 / NCTC 11834 / 2561): argS, Arginine--tRNA ligase (B2RHN9; by sequence model)
- Porphyromonas gingivalis (strain ATCC BAA-308 / W83): argS, Arginine--tRNA ligase (Q7MXD5; by sequence model)
- Prochlorococcus marinus (strain MIT 9211): argS, Arginine--tRNA ligase (A9BDF0; by sequence model)
